A KEGG ortholog group

Pathways:
- Wnt signaling pathway (map04310)
- Cadherin signaling (map04519)

Diseases:
- Sacral defect with anterior meningocele (H00979)
- Neural tube defects (H02563)

The ortholog described above: vang-like
KEGG ortholog K04510
Symbol: VANGL

Genes in model organisms:
- Homo sapiens (human): VANGL2, VANGL1
- Mus musculus (house mouse): Vangl1, Vangl2
- Drosophila melanogaster (fruit fly): Vang
- Caenorhabditis elegans (nematode): vang-1
- Rattus norvegicus (rat): Vangl2, Vangl1
- Danio rerio (zebrafish): vangl2, vangl1

References:
- Montcouquiol M et al. Identification of Vangl2 and Scrb1 as planar polarity genes in mammals. Nature 423:173-7 (2003) doi:10.1038/nature01618
